Proposed diagram for the therapeutic effect of PRP improved bladder overactivity induced by OHD in rat model
Effects of Therapeutic Platelet-Rich Plasma on Overactive Bladder via Modulating Hyaluronan Synthesis in Ovariectomized Rat. Jian-He Lu, et al. Int J Mol Sci. 2023 May;24(9). PMC10179536, F9

A proposed diagram for the therapeutic effect of PRP improved bladder overactivity induced by OHD in rat model. Accordingly, the OVX group exacerbated bladder pathological damage and interstitial fibrosis through the NFƘB/COX-2 and the RAS/ERK1/2 signaling pathways. In contrast, PRP instillation for 4 weeks regulated the inflammatory fibrotic biosynthesis, promoted cell proliferation, matrix synthesis and enhanced mucosal regeneration through the HA/PI3K/AKT/SOX-9 signaling pathway to ameliorate OHD-induced bladder dysfunction. Moreover, PRP could promote angiogenic potential through the VEGF/VEGF-R and the PI3K/AKT/e-NOS signaling pathways in the pathogenesis of OHD for bladder repair. Note: bFGF, basic fibroblast growth factor; CD44, cluster of differentiation 44; EGF, epidermal growth factor; EMT, epithelial-mesenchymal transition; ERK, extracellular signal-regulated kinase; HA, hyaluronan; HAS, HA synthases (HAS 1-3); HYAL, hyaluronidases (HYAL1-4 and PH20); MAPK, mitogen-activated protein kinase; m-TOR, mammalian target of rapamycin; NO, Nitric oxide; OAB, overactive bladder; PDGF, platelet-derived growth factor; PI3K, phosphatidylinositol 3-kinase; RHAMM, receptor for HA-mediated motility; TLR-4, Toll-like receptor-4; TGF-β, transforming growth factor-β; VEGF, vascular endothelial growth factor

Candidate Homo sapiens genes, from OCR of the figure and alias matching: CD44, SOX9, MTOR
